A KEGG ortholog group

## Pathways
  Oxidative phosphorylation (map00190)
  Metabolic pathways (map01100)
  Thermogenesis (map04714)
  Retrograde endocannabinoid signaling (map04723)
  Non-alcoholic fatty liver disease (map04932)
  Alzheimer disease (map05010)
  Parkinson disease (map05012)
  Amyotrophic lateral sclerosis (map05014)
  Huntington disease (map05016)
  Prion disease (map05020)
  Pathways of neurodegeneration - multiple diseases (map05022)
  Chemical carcinogenesis - reactive oxygen species (map05208)
  Diabetic cardiomyopathy (map05415)

## Modules
  NADH dehydrogenase (ubiquinone) 1 beta subcomplex (M00147)

Name of this ortholog: NADH dehydrogenase (ubiquinone) 1 beta subcomplex subunit 4
KEGG ortholog K03960
Symbol: NDUFB4

## Genes in model organisms
  Homo sapiens (human): NDUFB4
  Mus musculus (house mouse): Ndufb4c, Ndufb4b, Ndufb4
  Drosophila melanogaster (fruit fly): ND-B15
  Caenorhabditis elegans (nematode): nuo-6
  Rattus norvegicus (rat): Ndufb4l4, Ndufb4l5, 120094308, Ndufb4, Ndufb4l3, Ndufb4l1
  Danio rerio (zebrafish): ndufb4

## Cross-references
  TC: 3.D.1.6

## References
  Loeffen JL et al. cDNA of eight nuclear encoded subunits of NADH:ubiquinone oxidoreductase: human complex I cDNA characterization completed. Biochem Biophys Res Commun 253:415-22 (1998) PMID:9878551
